Possible Homo sapiens genes, matched automatically to the figure's text: IL2RB, IL2, CD4

Caption: Pancreatic islets of diabetic patients can be infiltrated, destroyed, or dysfunctional, which renders them unable to produce insulin. Therefore, as a potential cure, islets from nondiabetic donors are transplanted using immunosuppressive regimens. The Edmonton protocol had shown the most promise so far, although recently it became clear that most islet grafts are lost after 5 years (). In this issue of the JCI, Monti et al. () now show that the Edmonton protocol of immunosuppression with daclizumab, rapamycin, and FK506 results in lymphopenia and thus homeostatic expansion of autoreactive CD8+ T cells. Lymphopenia elicits production of IL-7 and IL-15 that drives homeostatic peripheral expansion of memory T cells, which comprise autoreactive, alloreactive, and probably other T cell populations. In addition, the lack of IL-2 and blockade of the IL-2 signaling pathway might affect not only effector T cells, but also Tregs. The reemerging autoreactive T cells are capable of destroying the patient’s remaining β cells (brown) and the donor islets (blue), which are transplanted via the hepatic portal vein. It is unknown whether enhanced homeostatic proliferation of Tregs with different immunosuppressive regimens or augmentation of islet-specific Tregs after vaccination or cell transfer could be sufficient to inhibit any of the β cell–destructive T cell responses.
Paper: Immunosuppression in islet transplantation. Tom Van Belle, et al. J Clin Invest. 2008 May 1;118(5):1625-1628. PMC2323197, F1
Pathway figure: Immunosuppression in islet transplantation
